iUTI89_1310: Aromatic Acid Breakdown
Organism: Escherichia coli UTI89
1 reaction and 4 genes.

1. Phenylacetic acid transport via outer membrane porin
   Phenylacetic acid [extracellular space] <-> Phenylacetic acid [periplasm]
   Genes: phoE or ompF or ompN or ompC

Genes: phoE, ompF, ompN, ompC